CPLANE2 (Homo sapiens): relations recorded in Comparative Toxicogenomics Database
Gene-to-gene relations here were derived automatically, often by joining two papers through a shared chemical. They need not mean that one gene acts on the other.

CPLANE2 has its expression controlled by TGFB1 [PMID 30165855].
CPLANE2 is affected by 17beta-estradiol [PMID 30165855]; 5-aza-2'-deoxycytidine [PMID 19194470]; beauvericin [PMID 32407736]; benzo[a]pyrene [PMID 22316170, 27901495]; cisplatin [PMID 27392435]; enniatin [PMID 32407736]; iron dichloride [PMID 35984750]; lead(0) [PMID 28903495]; paracetamol [PMID 26690555]; perfluorooctanoic acid [PMID 36326898]; silicon dioxide [PMID 25351596, 25895662].